FHL3: innate immunity interactions
Curated in InnateDB. Organism: Homo sapiens.

MZF1 directly interacts with FHL3 (direct interaction). anti bait coimmunoprecipitation, PMID 15453830
MZF1 physically associates with FHL3 (physical association). two hybrid, PMID 15453830